phosphatidate biosynthesis (yeast) (MetaCyc pathway; reactions matched in BKMS-react)

- alcohol dehydrogenase (EC 1.1.1.1) [Homo sapiens ADH1A, ADH1B, ADH1C, ADH6, ADH7, ADH5; Mus musculus Adh1, Adh7, Adh5; Saccharomyces cerevisiae S288C ADH1, ADH2, ADH3, ADH4, ADH5, SFA1; Escherichia coli K-12 yiaY, adhE, adhP, eutG, frmA; Arabidopsis thaliana ADH1, At1g22430, At1g22440, At1g32780, At1g64710, At4g22110, At5g24760, At5g42250, ADH2]; sn-glycerol-1-phosphate dehydrogenase (EC 1.1.1.261) [Bacillus subtilis subsp. subtilis str. 168 egsA]; glycerol-3-phosphate dehydrogenase (NAD+) (EC 1.1.1.8) [Homo sapiens GPD1L, GPD1; Mus musculus Gpd1l, Gpd1; Saccharomyces cerevisiae S288C GPD1, GPD2; Arabidopsis thaliana DHAPRD, GLY1, At3g07690, GPDHC1]; glycerol-3-phosphate dehydrogenase [NAD(P)+] (EC 1.1.1.94) [Escherichia coli K-12 gpsA; Bacillus subtilis subsp. subtilis str. 168 gpsA]; glycerol-3-phosphate dehydrogenase (EC 1.1.5.3) [Homo sapiens GPD2; Mus musculus Gpd2; Saccharomyces cerevisiae S288C GUT2; Escherichia coli K-12 glpA, glpB, glpD; Arabidopsis thaliana SDP6; Bacillus subtilis subsp. subtilis str. 168 glpD]: sn-glycerol 1-phosphate + NAD+ = glycerone phosphate + NADH + H+
   note: NADP+ (ec 1.1.1.94, see R00844); see R05680 (NADPH); natural substrates
   ids: KEGG R00842,R05679; MetaCyc 1.1.1.261-RXN_WOP,1.1.1.8-RXN,GLYC3PDEHYDROGBIOSYN-RXN_WOP; SABIO-RK 1183,5275; BRENDA BR22612_WOP,BR29339,BS373321
- glycerol-3-phosphate 1-O-acyltransferase (EC 2.3.1.15) [Homo sapiens GPAM, GPAT2, GPAT3, GPAT4; Mus musculus Gpam, Gpat2, Gpat3, Gpat4; Saccharomyces cerevisiae S288C SCT1, GPT2; Escherichia coli K-12 plsB, plsY; Arabidopsis thaliana GPAT1, GPAT2, GPAT3, GPAT5, GPAT7, GPAT8, GPAT9, ATS1]: oleoyl-CoA + sn-glycerol 3-phosphate = CoA + 1-oleoyl-sn-glycerol 3-phosphate
   note: natural substrates
   ids: MetaCyc RXN-15045; SABIO-RK 11562; BRENDA BS320538
- 1-alkenylglycerophosphoethanolamine O-acyltransferase (EC 2.3.1.121) [Homo sapiens LPCAT4; Mus musculus Lpcat4]; 1-acylglycerophosphocholine O-acyltransferase (EC 2.3.1.23) [Homo sapiens LPCAT4, MBOAT1, MBOAT2, LPCAT3, LPCAT1, LPCAT2, PRDX6; Mus musculus Lpcat4, Mboat1, Mboat2, Lpcat3, Lpcat1, Lpcat2, Prdx6; Saccharomyces cerevisiae S288C ALE1, SLC1; Arabidopsis thaliana LPEAT1, LPEAT2, LPCAT1, LPCAT2]; 1-acylglycerol-3-phosphate O-acyltransferase (EC 2.3.1.51) [Homo sapiens ABHD5, GPAT2, GPAT3, LCLAT1, MBOAT2, LPCAT1, LPCAT2, AGPAT1, AGPAT2, AGPAT3, AGPAT4, AGPAT5; Mus musculus Abhd5, Gpat2, Gpat3, Lclat1, Lpcat1, Lpcat2, Agpat1, Agpat2, Agpat3, Agpat4, Agpat5, Pnpla3; Saccharomyces cerevisiae S288C ALE1, ICT1, LOA1, SLC1; Escherichia coli K-12 plsC, yihG; Arabidopsis thaliana At4g24160, LPAT1, LPAT2, LPAT3, LPAT4, LPAT5, LPEAT1]: 1-oleoyl-sn-glycerol-3-phosphate + oleoyl-CoA = CoA + 1,2-oleoyl-sn-glycerol-3-phosphate
   note: natural substrates
   ids: MetaCyc RXN-15043; SABIO-RK 14856; BRENDA BS375556
- glycerone-phosphate O-acyltransferase (EC 2.3.1.42) [Homo sapiens GNPAT; Mus musculus Gnpat; Saccharomyces cerevisiae S288C SCT1, GPT2]: dihydroxyacetone phosphate + oleoyl-CoA = 1-oleoyl-glycerone phosphate + CoA
   note: natural substrates
   ids: MetaCyc RXN-15044; BRENDA BS388554
- acylglycerone-phosphate reductase (EC 1.1.1.101) [Homo sapiens DHRS7B; Mus musculus Dhrs7b; Saccharomyces cerevisiae S288C AYR1]: 1-oleoyl-sn-glycerol 3-phosphate + NADP+ = 1-oleoyl-2-lyso-glycerone phosphate + NADPH + H+
   note: natural substrates
   ids: MetaCyc RXN-15046
Gene names in square brackets are Swiss-Prot proteins with that EC number.